Caption: Overview of the experimental and analytic design of the study. We hypothesize that a classifier based on the pathway-level transcriptional responses that differ between symptomatic and asymptomatic responses to HRV infection in healthy patients can predict which asthmatic patients will have exacerbations over a 1-year follow-up period, based on those patients’ transcriptomic responses to an in vitro HRV stimulation assay. Panel A illustrates the development of a classifier using innovative features. Both shared and unique genetic and nongenetic variables influence transcript expression and healthy vs disease state within an individual. Exposure to a relevant stimulus (here, HRV infection) reveals relevant pathway gene sets whose genome and environmentally informed responses (G × E response pathways) can be used to predict individual prognosis. Panel B describes the development of classifier from the training set using data from PBMCs of healthy volunteers exposed to HRV in vivo. For each patient, paired microarrays analyzing gene expression before and after HRV exposure were compared using N-of-1-pathways analysis to identify significant Gene Ontology biological process (GO-BP) features describing each response. Responses in asymptomatic patients were then compared to responses in symptomatic patients to develop the classifier. Panel C describes the laboratory stimulation assay of asthmatic patients' PBMCs in this study. As in the training set, paired microarrays for each patient were used to determine the response using N-of-1-pathways. The classifier developed in panel B was then applied to individual responses and used to predict recurrent exacerbation.
Paper: A genome-by-environment interaction classifier for precision medicine: personal transcriptome response to rhinovirus identifies children prone to asthma exacerbations. Vincent Gardeux, et al. J Am Med Inform Assoc. 2017 Nov;24(6):1116-1126. PMC6080688, F1
Pathway figure: Overview of the experimental and analytic design of the study
